Curated chemical-gene interactions, Comparative Toxicogenomics Database
Organism: Rattus norvegicus

The compound results in decreased activity of protein modified form:
- Agt (PMID 6319675)

Compound: Indolapril (MeSH C038812)
